Candidate Homo sapiens genes, from OCR of the figure and alias matching: CASTOR1, SLC38A9, BAG3, PTEN, EEF2, RHEB, IGF1, RPS6, EIF4B, EIF4E

Caption: Overview of mTORC1-related protein synthesis pathways. Multiple signaling cascades converge on mTORC1 and contribute to protein translation. Cytosolic leucine and arginine relieve inhibition on GATOR2 by Sestrin2 and CASTOR1, respectively, and subsequently promote mTORC1-induced protein synthesis via GATOR2–GATOR1–Rag signaling. Mechanical stress causes Cγ1 to colocalize around FAK, catalyzing Ptdlns(4,5)P2 conversion to PA, and subsequently activates the HIPPO pathway (YAP and TAZ). Filamin-C and Bag3 interaction also activates the HIPPO pathway. The HIPPO pathway promotes mTORC1 signaling via the suppression of PTEN. The PI3K–Akt–TSC signaling cascade regulates mTORC1 signaling via Rheb, although Akt can directly promote mTORC1 signaling via PRAS40. AMPK and REDD1 inhibit mTORC1 via TSC; AMPK can also inhibit mTORC1 directly via Raptor. mTORC1 promotes protein synthesis by activating several translational and ribosomal components, and Ras–MEK–ERK 1/2 signaling converges on common factors. 4EBP-1, eukaryotic translation initiation factor 4E-binding protein 1; Akt, protein kinase B; AMPK, AMP-activated protein kinase; Arg, arginine; eEF2, eukaryotic elongation factor 2; eIF4B, eukaryotic translation initiation factor 4B; eIF4E, eukaryotic translation initiation factor 4E; eIF4G, eukaryotic translation initiation factor 4G; ERK 1/2, extracellular signal-related kinase 1/2; FAK, focal adhesion kinase; IGF-1, insulin-like growth factor 1; Leu, leucine; MEK, mitogen-activated protein kinase; MNK1, MAP kinase-interacting kinase 1; mTORC1, mechanistic target of rapamycin complex 1; p70S6K, p70 S6 kinase 1; p90RSK, p90 ribosomal protein S6 kinase; PI3K, phosphoinositide 3-kinase; PRAS40, proline-rich AKT substrate 40 kDa; PtdIns(4,5)P2, phosphatidylinositol 4,5-biphosphate; PTEN, phosphatase and tensin homolog; Raptor, regulatory-associated protein of mTOR; REDD1, regulated in development and DNA damage responses 1; Rheb, Ras homolog enriched in brain; rpS6, ribosomal Protein S6; TAZ, transcriptional coactivator with PDZ-binding motif; TSC, tuberous sclerosis complex; YAP, Yes-associated protein 1.
Paper: An Evidence-Based Narrative Review of Mechanisms of Resistance Exercise–Induced Human Skeletal Muscle Hypertrophy. CHANGHYUN LIM, et al. Med Sci Sports Exerc. 2022 Sep;54(9):1546-1559. PMC9390238, F2
Pathway figure: An Evidence-Based Narrative Review of Mechanisms of Resistance Exercise–Induced Human Skeletal Muscle Hypertrophy
